Reaction: H+ + NADPH + Menadione <-> NADP+ + Menadiol (SABIO-RK)

Arabidopsis thaliana: demethylphylloquinone reductase (EC 1.6.5.12), NDC1 (Q8GXR9). Source: A Dedicated Type II NADPH Dehydrogenase Performs the Penultimate Step in the Biosynthesis of Vitamin K1 in Synechocystis and Arabidopsis (PMID 26023160).
  H+ + Menadione + NADPH => Menadiol + NADP+; cofactor FAD; rate law Michaelis-Menten; recombinant; pH 7.5, 30 °C; kcat/Km(Menadione) 2.2e+04 M^-1 s^-1, kcat 0.44 s^-1, concentration(NADPH) 0.0001 M, concentration(Menadione) 0 to 0.0005 M, concentration(FAD) 6e-07 M, Km(Menadione) 2e-05 M, concentration(unknown compound) 0 to 0.031 mg/ml
  NADPH + H+ + Menadione => NADP+ + Menadiol; inhibited by Dicumarol; cofactor FAD; rate law Competitive inhibition; recombinant; pH 7.5, 30 °C; concentration(NADPH) 0.0001 M, concentration(Dicumarol) 0 to 5e-06 M, concentration(Menadione) 2e-05 M, concentration(FAD) 6e-07 M, Ki(Dicumarol) 5.5e-06 M
Bos taurus: prostaglandin-F synthase (EC 1.1.1.188), AKR1C3 (P05980). Source: A lung type prostaglandin F synthase is expressed in bovine liver: cDNA sequence and expression in E. coli (PMID 1339268).
  NADPH + H+ + Menadione => NADP+ + Menadiol; tissue lung; recombinant; pH 6.5, 37 °C; concentration(NADPH) 8e-05 M, Km(Menadione) 1.3e-05 M, concentration(Menadione) 0 to 0.00025 M
Bos taurus: prostaglandin-F synthase (EC 1.1.1.188), AKR1C3 (P52897). Source: A lung type prostaglandin F synthase is expressed in bovine liver: cDNA sequence and expression in E. coli (PMID 1339268).
  Menadione + NADPH + H+ => NADP+ + Menadiol; tissue liver; recombinant; pH 6.5, 37 °C; concentration(NADPH) 8e-05 M, concentration(Menadione) 0 to 0.00025 M, Km(Menadione) 0.0001 M
Bos taurus: prostaglandin-F synthase (EC 1.1.1.188), AKR1C3 (P52897). Source: Purification and characterization of prostaglandin F synthase from bovine liver (PMID 1605628).
  NADPH + Menadione + H+ => Menadiol + NADP+; tissue liver; rate law Michaelis-Menten; pH 6.5, 37 °C; concentration(NADPH) 0.0005 M, Vmax 2.783e-06 mol s^-1 g^-1, concentration(Menadione) 0 to 0.00025 M, Km(Menadione) 1.67e-05 M
  Menadione + H+ + NADPH => Menadiol + NADP+; tissue liver; rate law Michaelis-Menten; pH 6.5, 37 °C; Km(NADPH) 6.7e-06 M, concentration(Menadione) 0.00025 M, Vmax 3.883e-06 mol s^-1 g^-1
Caenorhabditis elegans: L-xylulose reductase (EC 1.1.1.10), dhs-21 (Q21929). Source: Bioinformatic and biochemical characterization of DCXR and DHRS2/4 from Caenorhabditis elegans (PMID 21300042).
  H+ + NADPH + Menadione => Menadiol + NADP+
Cavia porcellus: carbonyl reductase (NADPH) (EC 1.1.1.184). Source: Purification and characterization of a novel pyrazole-sensitive carbonyl reductase in guinea pig lung (PMID 6753749).
  NADPH + Menadione => Menadiol + NADP+; tissue lung; rate law Michaelis-Menten; pH 6, 25 °C; Vmax 0.0001127 katal g^-1, concentration(NADPH) 8e-05 M, Km(Menadione) 9e-06 M
Gallus gallus: carbonyl reductase (NADPH) (EC 1.1.1.184).
  H+ + NADPH + Menadione => Menadiol + NADP+; rate law Michaelis-Menten; pH 7.2, 25 °C; Vmax/Km(Menadione) 1.228 katal M^-1 g^-1, concentration(NADPH) 8e-05 M, Km(Menadione) 7.6e-05 M, Vmax 9.334e-05 katal g^-1
  H+ + Menadione + NADPH => NADP+ + Menadiol; rate law Michaelis-Menten; pH 6.3, 25 °C; Vmax 0.0003333 katal g^-1, concentration(NADPH) 8e-05 M, Vmax/Km(Menadione) 0.8767 katal M^-1 g^-1, Km(Menadione) 0.00038 M
Gallus gallus: carbonyl reductase (NADPH) (EC 1.1.1.184). Source: Isolation of proteins with carbonyl reductase activity and prostaglandin-9-ketoreductase activity from chicken kidney (PMID 6761337).
  NADPH + H+ + Menadione => Menadiol + NADP+; tissue kidney; rate law Michaelis-Menten; pH 6.3, 25 °C; concentration(NADPH) 8e-05 M, Vmax 0.0003167 katal g^-1, Vmax/Km(Menadione) 0.96 katal M^-1 g^-1, Km(Menadione) 0.00033 M
  Menadione + H+ + NADPH => NADP+ + Menadiol; tissue kidney; rate law Michaelis-Menten; pH 7.2, 25 °C; Vmax/Km(Menadione) 1.352 katal M^-1 g^-1, concentration(NADPH) 8e-05 M, Vmax 0.0001108 katal g^-1, Km(Menadione) 8.2e-05 M
Homo sapiens: With NAD(+) or NADP(+) as acceptor (EC 1.1.1), CBR4 (Q8N4T8). Source: Human carbonyl reductase 4 is a mitochondrial NADPH-dependent quinone reductase (PMID 19000905).
  H+ + NADPH + Menadione => Menadiol + NADP+; tissue liver; recombinant; pH 7.4, 25 °C; concentration(NADPH) 0.0001 M, kcat/Km(Menadione) 5833 M^-1 s^-1, Km(Menadione) 3.6e-05 M, kcat 0.2117 s^-1
Homo sapiens: carbonyl reductase (NADPH) (EC 1.1.1.184).
  H+ + NADPH + Menadione => NADP+ + Menadiol; rate law Michaelis-Menten; recombinant; pH 6.8, 25 °C; kcat/Km(Menadione) 3.045e+05 M^-1 s^-1, concentration(unknown compound) 1.26e-07 to 2.52e-07 M, kcat 6.7 s^-1, Km(Menadione) 2.2e-05 M, concentration(Menadione) 0 to 0.00015 M, concentration(NADPH) 0.0001 M
  NADPH + Menadione + H+ => NADP+ + Menadiol; rate law Michaelis-Menten; recombinant; pH 7, 25 °C; concentration(Menadiol) 0 to 0.00025 M, kcat 6.7 s^-1, Km(Menadiol) 2.2e-05 M, concentration(NADPH) 5e-05 M
  H+ + NADPH + Menadione => Menadiol + NADP+; rate law Michaelis-Menten; recombinant; pH 7, 25 °C; concentration(Menadione) 0.00025 M, concentration(NADPH) 0 to 5e-05 M, kcat 6.7 s^-1, Km(NADPH) 3e-06 M
  Menadione + NADPH + H+ => NADP+ + Menadiol; rate law Michaelis-Menten; recombinant; pH 6.5, 25 °C; concentration(NADPH) 0.00013 M, Km(Menadione) 4.3e-05 M, kcat/Km(Menadione) 216.7 M^-1 s^-1, kcat 0.009167 s^-1
  Menadione + H+ + NADPH => Menadiol + NADP+; rate law Michaelis-Menten; recombinant; pH 7.4, 37 °C; Km(Menadione) 5.35e-05 ± 9.8e-06 M, concentration(NADPH) 0.0001 M, kcat 0.07117 ± 0.006 s^-1
Homo sapiens: carbonyl reductase (NADPH) (EC 1.1.1.184), CBR3 (O75828). Source: Carbonyl reductase from human testis: purification and comparison with carbonyl reductase from human brain and rat testis (PMID 1540623).
  H+ + NADPH + Menadione => Menadiol + NADP+; tissue testis; rate law Michaelis-Menten; 30 °C; Km(Menadione) 6e-05 M, concentration(NADPH) 0.0001 M
  NADPH + Menadione + H+ => NADP+ + Menadiol; tissue testis; rate law Michaelis-Menten; 30 °C; concentration(NADPH) 0.0001 M, Km(Menadione) 7e-05 M
  Menadione + NADPH + H+ => NADP+ + Menadiol; tissue testis; rate law Michaelis-Menten; 30 °C; Km(Menadione) 5e-05 M, concentration(NADPH) 0.0001 M
  Menadione + NADPH + H+ => NADP+ + Menadiol; tissue brain; rate law Michaelis-Menten; 30 °C; Km(Menadione) 6e-05 M, concentration(NADPH) 0.0001 M
  NADPH + H+ + Menadione => NADP+ + Menadiol; tissue brain; rate law Michaelis-Menten; 30 °C; concentration(NADPH) 0.0001 M, Km(Menadione) 7e-05 M
  Menadione + NADPH + H+ => NADP+ + Menadiol; tissue brain; rate law Michaelis-Menten; 30 °C; concentration(NADPH) 0.0001 M, Km(Menadione) 5e-05 M
Homo sapiens: carbonyl reductase (NADPH) (EC 1.1.1.184), CBR3 (O75828). Source: Functional significance of a natural allelic variant of human carbonyl reductase 3 (CBR3) (PMID 15537833).
  NADPH + H+ + Menadione => NADP+ + Menadiol; tissue liver; rate law Michaelis-Menten; recombinant; pH 7.4, 37 °C; kcat 9.9 s^-1, Vmax 0.0003267 ± 3.333e-05 mol s^-1 g^-1, Vmax/Km(Menadione) 13.28 l g^-1 s^-1, Km(Menadione) 2.46e-05 ± 3.2e-06 M, concentration(NADPH) 0.0001 M, concentration(Menadione) 3e-06 to 0.0002 M
  H+ + Menadione + NADPH => Menadiol + NADP+; tissue liver; rate law Michaelis-Menten; recombinant; pH 7.4, 37 °C; kcat 20.5 s^-1, Km(Menadione) 2.29e-05 ± 2.9e-06 M, Vmax/Km(Menadione) 29.55 l g^-1 s^-1, concentration(Menadione) 3e-06 to 0.0002 M, Vmax 0.0006767 ± 2.167e-05 mol s^-1 g^-1, concentration(NADPH) 0.0001 M
  NADPH + Menadione + H+ => NADP+ + Menadiol; tissue liver; rate law Michaelis-Menten; recombinant; pH 7.4, 37 °C; concentration(Menadione) 0.00015 M, Km(NADPH) 9.05e-05 ± 2.5e-06 M, concentration(NADPH) 1e-05 to 0.0002 M, Vmax/Km(NADPH) 5.967 l g^-1 s^-1, kcat 16.3 s^-1, Vmax 0.00054 ± 1.667e-05 mol s^-1 g^-1
  H+ + NADPH + Menadione => Menadiol + NADP+; tissue liver; rate law Michaelis-Menten; recombinant; pH 7.4, 37 °C; Vmax 0.0008833 ± 1.667e-05 mol s^-1 g^-1, kcat 26.7 s^-1, concentration(Menadione) 0.00015 M, Km(NADPH) 8.5e-05 ± 2e-06 M, Vmax/Km(NADPH) 10.4 l g^-1 s^-1, concentration(NADPH) 1e-05 to 0.0002 M
Homo sapiens: carbonyl reductase (NADPH) (EC 1.1.1.184), CBR1 (P16152). Source: Identification of the reactive cysteine residue (Cys227) in human carbonyl reductase (PMID 10091578).
  NADPH + Menadione + H+ => Menadiol + NADP+; tissue placenta
  H+ + Menadione + NADPH => NADP+ + Menadiol; tissue placenta
  NADPH + H+ + Menadione => Menadiol + NADP+; tissue placenta
  Menadione + H+ + NADPH => Menadiol + NADP+; tissue placenta
  H+ + NADPH + Menadione => Menadiol + NADP+; tissue placenta
  H+ + NADPH + Menadione => Menadiol + NADP+; tissue placenta; inhibited by Rutin
  H+ + Menadione + NADPH => NADP+ + Menadiol; tissue placenta; inhibited by Rutin
  H+ + Menadione + NADPH => Menadiol + NADP+; tissue placenta; inhibited by Rutin
  Menadione + NADPH + H+ => NADP+ + Menadiol; tissue placenta; inhibited by Rutin
  values for wildtype, pH 7.0, 25.0 °C: Km(Menadiol) 2.2e-05 M, Km(NADPH) 3e-06 M, kcat(Menadiol) 6.7 s^-1, kcat(NADPH) 6.7 s^-1
  values for mutant C26A, pH 7.0, 25.0 °C: Km(Menadiol) 2.5e-05 M, Km(NADPH) 3e-06 M, kcat(Menadiol) 8.4 s^-1, kcat(NADPH) 8.4 s^-1
  values for mutant C122A, pH 7.0, 25.0 °C: Km(Menadiol) 2.2e-05 M, Km(NADPH) 3e-06 M, kcat(Menadiol) 5.9 s^-1, kcat(NADPH) 5.9 s^-1
  values for mutant C150A, pH 7.0, 25.0 °C: Km(Menadiol) 2.4e-05 M, Km(NADPH) 3e-06 M, kcat(Menadiol) 6.6 s^-1, kcat(NADPH) 6.6 s^-1
  values for mutant C226A, pH 7.0, 25.0 °C: Km(Menadiol) 0.0002 M, Km(NADPH) 9e-06 M, kcat(Menadiol) 8.9 s^-1, kcat(NADPH) 8.9 s^-1
  values for mutant C227A, pH 7.0, 25.0 °C: Km(Menadiol) 0.00087 M, Km(NADPH) 1.3e-05 M, kcat(Menadiol) 0.5 s^-1, kcat(NADPH) 0.5 s^-1
  values for mutant C227S, pH 7.0, 25.0 °C: Km(Menadiol) 0.0008 M, Km(NADPH) 1.2e-05 M, kcat(Menadiol) 0.8 s^-1, kcat(NADPH) 0.8 s^-1
Homo sapiens: carbonyl reductase (NADPH) (EC 1.1.1.184), CBR1 (P16152). Source: A functional genetic polymorphism on human carbonyl reductase 1 (CBR1 V88I) impacts on catalytic activity and NADPH binding affinity (PMID 17344335).
  Menadione + NADPH + H+ => NADP+ + Menadiol; tissue liver; rate law Michaelis-Menten; recombinant; pH 7.4, 37 °C; concentration(Menadione) 2e-05 to 0.0005 M, Vmax 3.667e-06 ± 4.5e-07 mol s^-1 g^-1, Km(Menadione) 4.2e-05 ± 2.3e-05 M, kcat 110 s^-1, Vmax/Km(Menadione) 0.08667 l g^-1 s^-1, concentration(NADPH) 0.0002 M
  NADPH + H+ + Menadione => NADP+ + Menadiol; tissue liver; rate law Michaelis-Menten; recombinant; pH 7.4, 37 °C; Km(Menadione) 5.5e-05 ± 2.1e-05 M, concentration(Menadione) 2e-05 to 0.0005 M, kcat 85 s^-1, concentration(NADPH) 0.0002 M, Vmax/Km(Menadione) 0.051 l g^-1 s^-1, Vmax 2.8e-06 ± 2.667e-07 mol s^-1 g^-1
  H+ + Menadione + NADPH => NADP+ + Menadiol; tissue liver; rate law Michaelis-Menten; recombinant; pH 7.4, 37 °C; Vmax 5.933e-06 ± 5e-07 mol s^-1 g^-1, kcat 179 s^-1, concentration(Menadione) 0.00025 M, Km(NADPH) 0.000247 ± 2.9e-05 M, concentration(NADPH) 1e-05 to 0.0002 M, Vmax/Km(NADPH) 0.024 l g^-1 s^-1
  H+ + NADPH + Menadione => Menadiol + NADP+; tissue liver; rate law Michaelis-Menten; recombinant; pH 7.4, 37 °C; concentration(Menadione) 0.00025 M, Vmax/Km(NADPH) 0.01433 l g^-1 s^-1, concentration(NADPH) 1e-05 to 0.0002 M, kcat 149 s^-1, Km(NADPH) 0.000343 ± 6.3e-05 M, Vmax 4.917e-06 ± 5.167e-07 mol s^-1 g^-1
  Menadione + H+ + NADPH => NADP+ + Menadiol; tissue liver; inhibited by Rutin
  NADPH + H+ + Menadione => NADP+ + Menadiol; tissue liver; inhibited by Rutin
  Menadione + H+ + NADPH => NADP+ + Menadiol; tissue liver
Homo sapiens: carbonyl reductase (NADPH) (EC 1.1.1.184), CBR1 (P16152). Source: Inhibition of polymorphic human carbonyl reductase 1 (CBR1) by the cardioprotectant flavonoid 7-monohydroxyethyl rutoside (monoHER) (PMID 18449627).
  H+ + NADPH + Menadione => Menadiol + NADP+; tissue liver; inhibited by 7-Monohydroxyethylrutoside; rate law Uncompetitive inhibition; recombinant; pH 7.4, 37 °C; concentration(7-Monohydroxyethylrutoside) 2e-05 to 0.0001 M, Km(Menadione) 5e-05 M, concentration(Menadione) 0 to 0.0003 M, concentration(NADPH) 0.0002 M, Ki(7-Monohydroxyethylrutoside) 3.3e-05 ± 1.7e-05 M, Vmax 3.017e-06 ± 2.167e-07 mol s^-1 g^-1
  Menadione + H+ + NADPH => Menadiol + NADP+; tissue liver; inhibited by 7-Monohydroxyethylrutoside; rate law Uncompetitive inhibition; recombinant; pH 7.4, 37 °C; concentration(Menadione) 0.00015 M, Vmax 3.017e-06 ± 2.167e-07 mol s^-1 g^-1, concentration(NADPH) 2.5e-05 to 0.0003 M, Ki(7-Monohydroxyethylrutoside) 0.00014 ± 3.7e-05 M, concentration(7-Monohydroxyethylrutoside) 2e-05 to 0.0001 M
Homo sapiens: carbonyl reductase (NADPH) (EC 1.1.1.184), CBR1 (P16152). Source: Different functions between human monomeric carbonyl reductase 3 and carbonyl reductase 1 (PMID 18493841).
  H+ + NADPH + Menadione => NADP+ + Menadiol; rate law Michaelis-Menten; recombinant; pH 6.5, 25 °C; kcat 7.333 s^-1, kcat/Km(Menadione) 2.667e+05 M^-1 s^-1, concentration(NADPH) 0.00013 M, Km(Menadione) 2.8e-05 M
Homo sapiens: carbonyl reductase (NADPH) (EC 1.1.1.184), CBR1 (P16152). Source: Carbonyl reductase 1 is a predominant doxorubicin reductase in the human liver (PMID 18635746).
  Menadione + NADPH + H+ => NADP+ + Menadiol; inhibited by 4-Amino-1-tert-butyl-3-(2-hydroxyphenyl)-1H-pyrazolo[3,4-d]pyrimidine
Homo sapiens: carbonyl reductase (NADPH) (EC 1.1.1.184), CBR1 (P16152). Source: Analysis of the substrate-binding site of human carbonyl reductases CBR1 and CBR3 by site-directed mutagenesis (PMID 19061875).
  NADPH + H+ + Menadione => Menadiol + NADP+; recombinant; pH 7.4, 25 °C; concentration(Menadiol) 0 to 0.00012 M, concentration(NADPH) 0.0005 M, kcat/Km(Menadiol) 4.833e+04 ± 3000 M^-1 s^-1, Km(Menadiol) 1.6e-05 ± 3.6e-06 M
Homo sapiens: carbonyl reductase (NADPH) (EC 1.1.1.184), CBR1 (P16152). Source: Two nonsynonymous single nucleotide polymorphisms of human carbonyl reductase 1 demonstrate reduced in vitro metabolism of daunorubicin and doxorubicin (PMID 19204081).
  Menadione + NADPH + H+ => NADP+ + Menadiol; rate law Michaelis-Menten; recombinant; pH 7.4, 37 °C; kcat/Km(Menadiol) 1.28e+04 M^-1 s^-1, concentration(Menadione) 2e-05 to 0.00015 M, Km(Menadione) 2.4e-05 ± 1e-05 M, Vmax 8.95e-06 ± 1.017e-06 mol s^-1 g^-1, kcat 0.3 s^-1, concentration(NADPH) 0.001 M
  Menadione + NADPH + H+ => Menadiol + NADP+
  H+ + NADPH + Menadione => NADP+ + Menadiol
  NADPH + H+ + Menadione => NADP+ + Menadiol
  H+ + Menadione + NADPH => NADP+ + Menadiol
  Menadione + NADPH + H+ => NADP+ + Menadiol
Homo sapiens: carbonyl reductase (NADPH) (EC 1.1.1.184), CBR1 (P16152). Source: Purification and properties of an NADPH-dependent carbonyl reductase from human brain. Relationship to prostaglandin 9-ketoreductase and xenobiotic ketone reductase (PMID 7005231).
  NADPH + H+ + Menadione => NADP+ + Menadiol; tissue brain; rate law Michaelis-Menten; pH 6.5, 25 °C; Km(Menadione) 5.7e-05 M, concentration(NADPH) 8e-05 M
  H+ + Menadione + NADPH => NADP+ + Menadiol; tissue brain; rate law Michaelis-Menten; pH 6.5, 25 °C; Km(Menadione) 4.5e-05 M, concentration(NADPH) 8e-05 M
  H+ + Menadione + NADPH => Menadiol + NADP+; tissue brain; rate law Michaelis-Menten; pH 6.5, 25 °C; Km(Menadione) 6e-05 M, concentration(NADPH) 8e-05 M
Homo sapiens: carbonyl reductase (NADPH) (EC 1.1.1.184), CBR1 (P16152). Source: Expression, crystallization and preliminary crystallographic analysis of human carbonyl reductase (PMID 7990149).
  NADPH + Menadione + H+ => Menadiol + NADP+; tissue placenta; rate law Michaelis-Menten; recombinant; pH 7; Km(Menadione) 3e-05 M, concentration(NADPH) 5e-05 M, kcat 4.8 s^-1
  H+ + Menadione + NADPH => NADP+ + Menadiol; tissue placenta; inhibited by Rutin
Homo sapiens: carbonyl reductase (NADPH) (EC 1.1.1.184), CBR1 (P16152). Source: Properties and tissue distribution of mouse monomeric carbonyl reductase (PMID 9743262).
  H+ + NADPH + Menadione => NADP+ + Menadiol; tissue liver; rate law Michaelis-Menten; recombinant; pH 7, 25 °C; Km(Menadione) 2e-05 M, concentration(NADPH) 7.5e-05 M, Vmax 6.667e-05 mol s^-1 g^-1
Homo sapiens: 3alpha-hydroxysteroid dehydrogenase (A-specific) (EC 1.1.1.213), AKR1C2 (P52895). Source: Structural and functional comparison of two human liver dihydrodiol dehydrogenases associated with 3 alpha-hydroxysteroid dehydrogenase activity (PMID 1554355).
  H+ + NADPH + Menadione => Menadiol + NADP+; tissue liver; rate law Michaelis-Menten; pH 7.4, 25 °C; kcat 0.025 s^-1, concentration(NADPH) 0.0001 M, Km(Menadione) 1.3e-05 M
Homo sapiens: 3alpha-hydroxysteroid dehydrogenase (B-specific) (EC 1.1.1.50), AKR1C4 (P17516). Source: Structural and functional comparison of two human liver dihydrodiol dehydrogenases associated with 3 alpha-hydroxysteroid dehydrogenase activity (PMID 1554355).
  NADPH + H+ + Menadione => Menadiol + NADP+; tissue liver; rate law Michaelis-Menten; pH 7.4, 25 °C; concentration(NADPH) 0.0001 M, kcat 0.05167 s^-1, concentration(Menadione) 0.0001 M
Homo sapiens: methylenetetrahydrofolate reductase [NAD(P)H] (EC 1.5.1.20), MTHFR (P42898). Source: Purification and characterization of methylenetetrahydrofolate reductase from human cadaver liver (PMID 2383427).
  NADPH + Menadione + H+ => Menadiol + NADP+; tissue liver; cofactor FAD; pH 7.2, 25 °C; concentration(NADPH) 0 to 0.000125 M, concentration(FAD) 2e-06 M, concentration(Menadione) 0.00016 M, Km(NADPH) 1.7e-05 M
Leishmania major: NAD(P)H dehydrogenase (quinone) (EC 1.6.5.2), LMJF_36_6390 (Q4Q0B9). Source: Biochemical and genetic analysis of methylenetetrahydrofolate reductase in Leishmania metabolism and virulence (PMID 17032644).
  H+ + NADPH + Menadione => Menadiol + NADP+; tissue promastigote; recombinant; pH 7.2, 37 °C; kcat/Km(NADPH) 8.2e+05 M^-1 s^-1, concentration(Menadione) 0.00013 M, Km(NADPH) 9e-05 ± 1.5e-05 M, kcat 74 ± 6 s^-1
  Menadione + NADPH + H+ => NADP+ + Menadiol; tissue promastigote; recombinant; pH 7.2, 37 °C; kcat 140 ± 20 s^-1, kcat/Km(NADPH) 8.2e+05 M^-1 s^-1, concentration(Menadione) 0.00013 M, Km(NADPH) 0.00017 ± 4e-05 M
Mus musculus: With NAD(+) or NADP(+) as acceptor (EC 1.1.1), Akr1c21 (Q91WR5). Source: Mouse liver dihydrodiol dehydrogenases. Identity of the predominant and a minor form with 17 beta-hydroxysteroid dehydrogenase and aldehyde reductase (PMID 3276326).
  H+ + NADPH + Menadione => NADP+ + Menadiol; tissue liver; pH 6, 25 °C; Km(Menadione) 2.3e-05 M, Vmax 3.217e-05 mol s^-1 g^-1, concentration(NADPH) 8e-05 M
Mus musculus: carbonyl reductase (NADPH) (EC 1.1.1.184).
  H+ + Menadione + NADPH => Menadiol + NADP+; rate law Michaelis-Menten; pH 7, 25 °C; Vmax 0.0001152 katal g^-1, Vmax/Km(Menadione) 1.8 katal M^-1 g^-1, Km(Menadione) 6.4e-05 M, concentration(NADPH) 0.0001 M
Mus musculus: carbonyl reductase (NADPH) (EC 1.1.1.184), Cbr1 (P48758). Source: Properties and tissue distribution of mouse monomeric carbonyl reductase (PMID 9743262).
  H+ + Menadione + NADPH => Menadiol + NADP+; tissue cerebellum; rate law Michaelis-Menten; recombinant; pH 7, 25 °C; concentration(NADPH) 7.5e-05 M, Vmax 0.0002 mol s^-1 g^-1, Km(Menadione) 0.00011 M
Mycobacterium tuberculosis: mycothione reductase (EC 1.8.1.15), mtr (P9WHH3). Source: Expression, purification, and characterization of Mycobacterium tuberculosis mycothione reductase (PMID 10512639).
  Menadione + H+ + NADPH => NADP+ + Menadiol; cofactor FAD; rate law Michaelis-Menten; recombinant; pH 7.6; Km(Menadione) 0.00024 ± 5e-05 M, concentration(NADPH) 0.0002 M
Rattus norvegicus: sepiapterin reductase (EC 1.1.1.153), Spr (P18297). Source: Carbonyl reductase activity of sepiapterin reductase from rat erythrocytes (PMID 3904835).
  NADPH + H+ + Menadione => NADP+ + Menadiol; tissue erythrocyte; rate law Michaelis-Menten; pH 6.4, 25 °C; Vmax/Km(Menadione) 0.08 l g^-1 s^-1, Km(Menadione) 0.00018 ± 4e-05 M, concentration(NADPH) 0.0001 M, Vmax 1.45e-05 ± 8.333e-07 mol s^-1 g^-1
Rattus norvegicus: 3alpha-hydroxysteroid dehydrogenase (B-specific) (EC 1.1.1.50). Source: Purification and properties of a 3 alpha-hydroxysteroid dehydrogenase of rat liver cytosol and its inhibition by anti-inflammatory drugs (PMID 6435601).
  Menadione + NADPH + H+ => Menadiol + NADP+; tissue liver; concentration(Menadione) 4e-05 M, concentration(NADPH) 0.00018 M, specific enz. activity 4.333e-07 mol s^-1 g^-1
Rattus norvegicus: thioredoxin-disulfide reductase (EC 1.8.1.9), Txnrd1 (O89049). Source: Interactions of quinones with thioredoxin reductase: a challenge to the antioxidant role of the mammalian selenoprotein (PMID 14604985).
  H+ + NADPH + Menadione => Menadiol + NADP+; rate law Ping Pong; recombinant; pH 7, 25 °C; concentration(Menadione) 0 to 5e-05 M, kcat 1.5 ± 0.1 s^-1, kcat/Km(Menadione) 1.2e+04 ± 2000 M^-1 s^-1
  NADPH + Menadione + H+ => NADP+ + Menadiol; inhibited by Aurothioglucose; rate law Inhibition; recombinant; pH 7, 25 °C; kcat/Km(Menadione) 1400 ± 100 M^-1 s^-1, kcat 0.18 ± 0.02 s^-1, concentration(unknown compound) 6e-07 M, concentration(Aurothioglucose) 0 to 1e-06 M
Sus scrofa: NAD(P)H dehydrogenase (quinone) (EC 1.6.5.2). Source: Purification and properties of methylenetetrahydrofolate reductase from pig liver (PMID 6975779).
  NADPH + Menadione + H+ => Menadiol + NADP+; tissue liver; cofactor FAD; pH 7.2, 25 °C; concentration(NADPH) 0.000125 M, kcat 98.33 s^-1, concentration(FAD) 2e-06 M
Synechocystis sp.: demethylphylloquinone reductase (EC 1.6.5.12), ndbB (P73735). Source: A Dedicated Type II NADPH Dehydrogenase Performs the Penultimate Step in the Biosynthesis of Vitamin K1 in Synechocystis and Arabidopsis (PMID 26023160).
  NADPH + H+ + Menadione => NADP+ + Menadiol; cofactor FAD; rate law Michaelis-Menten; recombinant; pH 7.5, 30 °C; concentration(Menadione) 0 to 0.0005 M, kcat/Km(Menadione) 1.333e+06 M^-1 s^-1, concentration(FAD) 1.12e-06 M, kcat 3.2 s^-1, concentration(unknown compound) 0 to 0.031 mg/ml, Km(Menadione) 2.4e-06 M, concentration(NADPH) 0.0001 M
  NADPH + H+ + Menadione => Menadiol + NADP+; inhibited by Dicumarol; cofactor FAD; rate law Competitive inhibition; recombinant; pH 7.5, 30 °C; Ki(Dicumarol) 1.3e-06 M, concentration(Dicumarol) 0 to 1e-06 M, concentration(NADPH) 0.0001 M, concentration(Menadione) 2.4e-05 M, concentration(FAD) 1.12e-06 M